RNMTL1: innate immunity interactions
Curated in InnateDB. Organism: Homo sapiens.

- APP physically associates with RNMTL1 (physical association). protein array, PMID 21832049